Nudt5 (MGI:MGI:1858232)
GO-CAM causal activity model. Organism: Mus musculus.

Annotated activities:
- Nudt5 acts causally upstream of or within nucleobase-containing compound metabolic process [PMID 10722730]
- Nudt5 has nucleoside diphosphate phosphatase activity [PMID 10722730]